A biochemical reaction

Equation
Cellobiose <=> 4-O-beta-D-Glucopyranosyl-D-mannose

Compounds
Cellobiose (C00185, C12H22O11)
4-O-beta-D-Glucopyranosyl-D-mannose (C02964, C12H22O11)

Substrate-product pairs
Cellobiose / 4-O-beta-D-Glucopyranosyl-D-mannose (RC00289)

The reaction described above: cellobiose 2-epimerase
KEGG reaction R01445

Enzymes
cellobiose epimerase (EC 5.1.3.11)

Orthologs
cellobiose epimerase (cbe, mbe, K16213)

Comment
Same as: R06245

Cross-references
RHEA: 23387
